Altered, Protein Production leads to Increase, Oxidative Stress
Key event relationship 3266, AOP-Wiki
Upstream event: Altered, Protein Production
Downstream event: Increase, Oxidative Stress

Part of:
- Estrogen receptor activation leading to breast cancer (AOP 200)